# Fluphenazine maleate (JAN)
KEGG drug D02163
Also called: Flumezin (TN)

Properties:
  Formula: C22H26F3N3OS. C4H4O4
  Exact mass: 553.1858
  Mol weight: 553.60

Efficacy:
  Antipsychotic, Dopamine D2 receptor antagonist

Targets:
  DRD2

Pathways of the targets:
  Neuroactive ligand-receptor interaction (hsa04080)
  Dopaminergic synapse (hsa04728)

Metabolism:
  Enzyme: CYP2D6

Class:
  Neuropsychiatric agent
  DG01478  Dopamine antagonist
  DG01474  Dopamine D2-receptor antagonist
  DG03200  Antipsychotic agent
  DG01905  Phenothiazine antipsychotics
  Metabolizing enzyme substrate
  DG01644  CYP2D6 substrate

Classification:
  Anatomical Therapeutic Chemical (ATC) classification > N NERVOUS SYSTEM > N05 PSYCHOLEPTICS > N05A ANTIPSYCHOTICS > N05AB Phenothiazines with piperazine structure > N05AB02 Fluphenazine
  USP drug classification > Antipsychotics > 1st Generation/Typical > Fluphenazine
  Therapeutic category of drugs in Japan > 1  Agents affecting nervous system and sensory organs > 11  Agents affecting central nervous system > 117  Psychotropics > 1172  Phenothiazines
  Drug groups > Neuropsychiatric agent > DG01478  Dopamine antagonist > DG01474  Dopamine D2-receptor antagonist > DG00874  Fluphenazine
  Drug groups > Neuropsychiatric agent > DG03200  Antipsychotic agent > DG01905  Phenothiazine antipsychotics > DG00874  Fluphenazine
  Drug groups > Metabolizing enzyme substrate > DG01644  CYP2D6 substrate > DG00874  Fluphenazine
  Target-based classification of drugs > G Protein-coupled receptors > Rhodopsin family > Dopamine > DRD2
  Drug metabolizing enzymes and transporters [br08309.html] > Drug metabolizing enzymes

Comment:
  Phenothiazine derivative
  Therapeutic category: 1172
  ATC code: N05AB02
  Chemical structure group: DG00874
  Product (DG00874): D00791<US> D00793<JP/US> D02163<JP>

Cross-references:
  CAS: 78126-11-1
  PubChem: 7849224
  LigandBox: D02163
